Organism: Phytoplasma australiense

Member: Serine hydroxymethyltransferase, gene glyA (PA0172), UniProt B1V975, EC 2.1.2.1
  (6R)-5,10-methylene-5,6,7,8-tetrahydrofolate + glycine + H2O = (6S)-5,6,7,8-tetrahydrofolate + L-serine [RHEA:15481]
  Cofactors: pyridoxal 5'-phosphate
  Location: Cytoplasm
  Function: Catalyzes the reversible interconversion of serine and glycine with tetrahydrofolate (THF) serving as the one-carbon carrier. This reaction serves as the major source of one-carbon groups required for the biosynthesis of purines, thymidylate, methionine, and other important biomolecules. Also exhibits THF-independent aldolase activity toward beta-hydroxyamino acids, producing glycine and aldehydes, via a retro-aldol mechanism.
  Evidence for the pathway: by sequence model

Pathway: tetrahydrofolate interconversion (one-carbon metabolism) in Phytoplasma australiense.
